4-(4-(3-adamantan-1-ylureido)cyclohexyloxy)benzoic acid
organism not stated, Comparative Toxicogenomics Database, MeSH C524106

4-(4-(3-adamantan-1-ylureido)cyclohexyloxy)benzoic acid results in decreased activity of protein:
- EPHX2 (PMID 21398593)

Interactions in context:
- 4-(4-(3-adamantan-1-ylureido)cyclohexyloxy)benzoic acid inhibits the reaction [Streptozocin results in increased expression of ADGRE1 protein] (PMID 23611540)
- 4-(4-(3-adamantan-1-ylureido)cyclohexyloxy)benzoic acid inhibits the reaction [Streptozocin results in increased expression of CCL2 protein] (PMID 23611540)
- 4-(4-(3-adamantan-1-ylureido)cyclohexyloxy)benzoic acid inhibits the reaction [Streptozocin results in increased expression of FN1 protein] (PMID 23611540)
- 4-(4-(3-adamantan-1-ylureido)cyclohexyloxy)benzoic acid inhibits the reaction [Streptozocin results in increased expression of IL17A protein] (PMID 23611540)
- 4-(4-(3-adamantan-1-ylureido)cyclohexyloxy)benzoic acid inhibits the reaction [Streptozocin results in increased secretion of NPHS1 protein] (PMID 23611540)
- 4-(4-(3-adamantan-1-ylureido)cyclohexyloxy)benzoic acid inhibits the reaction [Streptozocin results in increased expression of RELA protein] (PMID 23611540)
- 4-(4-(3-adamantan-1-ylureido)cyclohexyloxy)benzoic acid inhibits the reaction [Streptozocin results in increased expression of TGFB1 protein] (PMID 23611540)
